# WNT2B
Organism: Homo sapiens
Protein name: Protein Wnt-2b

Receptors in cell-cell communication lists:
- FZD4 (Frizzled-4): listed by CellCall (via LIANA), CellPhoneDB (via LIANA), CellTalkDB, ConnectomeDB2025, LRdb, NicheNet v2, connectomeDB2020; secreted ligand; PMID 24032637, 21856951, 31359032
- FZD4+LRP6: listed by CellCall (via LIANA), CellChatDB (via LIANA), CellChatDB v2, Cellinker (via LIANA), ICELLNET v2, LIANA consensus, OmniPath ligrecextra; WNT signalling; secreted signaling; KEGG: hsa04310; Wnt pathway; PMID 23209147, 24032637, 35303793
- FZD1+LRP6: listed by CellCall (via LIANA), CellChatDB (via LIANA), CellChatDB v2, Cellinker (via LIANA), LIANA consensus, OmniPath ligrecextra; WNT signalling; secreted signaling; KEGG: hsa04310; PMID 23209147
- FZD10+LRP6: listed by CellCall (via LIANA), CellChatDB (via LIANA), CellChatDB v2, Cellinker (via LIANA), LIANA consensus, OmniPath ligrecextra; WNT signalling; secreted signaling; KEGG: hsa04310; PMID 23209147
- FZD2+LRP6: listed by CellCall (via LIANA), CellChatDB (via LIANA), CellChatDB v2, Cellinker (via LIANA), LIANA consensus, OmniPath ligrecextra; WNT signalling; secreted signaling; KEGG: hsa04310; PMID 23209147
- FZD3+LRP6: listed by CellCall (via LIANA), CellChatDB (via LIANA), CellChatDB v2, Cellinker (via LIANA), LIANA consensus, OmniPath ligrecextra; WNT signalling; secreted signaling; KEGG: hsa04310; PMID 23209147
- FZD4+LRP5: listed by CellCall (via LIANA), CellChatDB (via LIANA), CellChatDB v2, ICELLNET v2, LIANA consensus, OmniPath ligrecextra; WNT signalling; secreted signaling; KEGG: hsa04310; Wnt pathway; PMID 23209147, 24032637, 35303793
- FZD5+LRP6: listed by CellCall (via LIANA), CellChatDB (via LIANA), CellChatDB v2, Cellinker (via LIANA), LIANA consensus, OmniPath ligrecextra; WNT signalling; secreted signaling; KEGG: hsa04310; PMID 23209147
- FZD6+LRP6: listed by CellCall (via LIANA), CellChatDB (via LIANA), CellChatDB v2, Cellinker (via LIANA), LIANA consensus, OmniPath ligrecextra; WNT signalling; secreted signaling; KEGG: hsa04310; PMID 23209147
- FZD7+LRP6: listed by CellCall (via LIANA), CellChatDB (via LIANA), CellChatDB v2, Cellinker (via LIANA), LIANA consensus, OmniPath ligrecextra; WNT signalling; secreted signaling; KEGG: hsa04310; PMID 23209147
- FZD8+LRP6: listed by CellCall (via LIANA), CellChatDB (via LIANA), CellChatDB v2, Cellinker (via LIANA), LIANA consensus, OmniPath ligrecextra; WNT signalling; secreted signaling; KEGG: hsa04310; PMID 23209147
- FZD9+LRP6: listed by CellCall (via LIANA), CellChatDB (via LIANA), CellChatDB v2, Cellinker (via LIANA), LIANA consensus, OmniPath ligrecextra; WNT signalling; secreted signaling; KEGG: hsa04310; PMID 23209147
- FZD1+LRP5: listed by CellCall (via LIANA), CellChatDB (via LIANA), CellChatDB v2, LIANA consensus, OmniPath ligrecextra; WNT signalling; secreted signaling; KEGG: hsa04310; PMID 23209147
- FZD10+LRP5: listed by CellCall (via LIANA), CellChatDB (via LIANA), CellChatDB v2, LIANA consensus, OmniPath ligrecextra; WNT signalling; secreted signaling; KEGG: hsa04310; PMID 23209147
- FZD2+LRP5: listed by CellCall (via LIANA), CellChatDB (via LIANA), CellChatDB v2, LIANA consensus, OmniPath ligrecextra; WNT signalling; secreted signaling; KEGG: hsa04310; PMID 23209147
- FZD3+LRP5: listed by CellCall (via LIANA), CellChatDB (via LIANA), CellChatDB v2, LIANA consensus, OmniPath ligrecextra; WNT signalling; secreted signaling; KEGG: hsa04310; PMID 23209147
- FZD5+LRP5: listed by CellCall (via LIANA), CellChatDB (via LIANA), CellChatDB v2, LIANA consensus, OmniPath ligrecextra; WNT signalling; secreted signaling; KEGG: hsa04310; PMID 23209147
- FZD6+LRP5: listed by CellCall (via LIANA), CellChatDB (via LIANA), CellChatDB v2, LIANA consensus, OmniPath ligrecextra; WNT signalling; secreted signaling; KEGG: hsa04310; PMID 23209147
- FZD7+LRP5: listed by CellCall (via LIANA), CellChatDB (via LIANA), CellChatDB v2, LIANA consensus, OmniPath ligrecextra; WNT signalling; secreted signaling; KEGG: hsa04310; PMID 23209147
- FZD8+LRP5: listed by CellCall (via LIANA), CellChatDB (via LIANA), CellChatDB v2, LIANA consensus, OmniPath ligrecextra; WNT signalling; secreted signaling; KEGG: hsa04310; PMID 23209147
- FZD9+LRP5: listed by CellCall (via LIANA), CellChatDB (via LIANA), CellChatDB v2, LIANA consensus, OmniPath ligrecextra; WNT signalling; secreted signaling; KEGG: hsa04310; PMID 23209147
- FZD7 (Frizzled-7): listed by CellCall (via LIANA), ConnectomeDB2025, NicheNet v2, connectomeDB2020; secreted ligand; PMID 18567805, 25892522
- LRP5 (Low-density lipoprotein receptor-related protein 5): listed by CellCall (via LIANA), Cellinker (via LIANA), NicheNet v2
- LRP6 (Low-density lipoprotein receptor-related protein 6): listed by CellCall (via LIANA), Cellinker (via LIANA), NicheNet v2
- FZD3 (Frizzled-3): listed by ConnectomeDB2025, NicheNet v2; PMID 39229119
- FZD5 (Frizzled-5): listed by ConnectomeDB2025, NicheNet v2; inferred from the human pair; PMID 21856951
- FZD6 (Frizzled-6): listed by ConnectomeDB2025, NicheNet v2; PMID 39229119
- FZD8 (Frizzled-8): listed by ConnectomeDB2025, NicheNet v2; PMID 39229119
- CER1 (Cerberus): listed by CellPhoneDB v5; Signaling by WNT inhibition; ligand-ligand; inhibitory; PMID 10067895
- FRZB (Secreted frizzled-related protein 3): listed by CellPhoneDB v5; Signaling by WNT inhibition; ligand-ligand; inhibitory; PMID 12775774
- FZD1 (Frizzled-1): listed by NicheNet v2
- FZD10 (Frizzled-10): listed by NicheNet v2
- FZD2 (Frizzled-2): listed by NicheNet v2
- FZD9 (Frizzled-9): listed by NicheNet v2
- LRP5+FZD1: listed by CellPhoneDB v5; Signaling by WNT; ligand-receptor; PMID 24532711
- LRP5+FZD10: listed by CellPhoneDB v5; Signaling by WNT; ligand-receptor; PMID 24532711
- LRP5+FZD2: listed by CellPhoneDB v5; Signaling by WNT; ligand-receptor; PMID 24532711
- LRP5+FZD3: listed by CellPhoneDB v5; Signaling by WNT; ligand-receptor; PMID 24532711
- LRP5+FZD4: listed by CellPhoneDB v5; Signaling by WNT; ligand-receptor; PMID 24032637
- LRP5+FZD5: listed by CellPhoneDB v5; Signaling by WNT; ligand-receptor; PMID 24532711
- LRP5+FZD6: listed by CellPhoneDB v5; Signaling by WNT; ligand-receptor; PMID 24532711
- LRP5+FZD7: listed by CellPhoneDB v5; Signaling by WNT; ligand-receptor; PMID 24532711
- LRP5+FZD8: listed by CellPhoneDB v5; Signaling by WNT; ligand-receptor; PMID 24532711
- LRP5+FZD9: listed by CellPhoneDB v5; Signaling by WNT; ligand-receptor; PMID 24532711
- LRP6+FZD1: listed by CellPhoneDB v5; Signaling by WNT; ligand-receptor; PMID 24532711
- LRP6+FZD10: listed by CellPhoneDB v5; Signaling by WNT; ligand-receptor; PMID 24532711
- LRP6+FZD2: listed by CellPhoneDB v5; Signaling by WNT; ligand-receptor; PMID 24532711
- LRP6+FZD3: listed by CellPhoneDB v5; Signaling by WNT; ligand-receptor; PMID 24532711
- LRP6+FZD4: listed by CellPhoneDB v5; Signaling by WNT; ligand-receptor; PMID 24032637
- LRP6+FZD5: listed by CellPhoneDB v5; Signaling by WNT; ligand-receptor; PMID 24532711
- LRP6+FZD6: listed by CellPhoneDB v5; Signaling by WNT; ligand-receptor; PMID 24532711
- LRP6+FZD7: listed by CellPhoneDB v5; Signaling by WNT; ligand-receptor; PMID 24532711
- LRP6+FZD8: listed by CellPhoneDB v5; Signaling by WNT; ligand-receptor; PMID 24532711
- LRP6+FZD9: listed by CellPhoneDB v5; Signaling by WNT; ligand-receptor; PMID 24532711
- ROR2 (Tyrosine-protein kinase transmembrane receptor ROR2): listed by ConnectomeDB2025; PMID 39229119
- SFRP1 (Secreted frizzled-related protein 1): listed by CellPhoneDB v5; Signaling by WNT inhibition; ligand-ligand; inhibitory; PMID 12775774
- SFRP2 (Secreted frizzled-related protein 2): listed by CellPhoneDB v5; Signaling by WNT inhibition; ligand-ligand; inhibitory; PMID 12775774
- SFRP4 (Secreted frizzled-related protein 4): listed by CellPhoneDB v5; Signaling by WNT inhibition; ligand-ligand; inhibitory; PMID 12775774
- SFRP5 (Secreted frizzled-related protein 5): listed by CellPhoneDB v5; Signaling by WNT inhibition; ligand-ligand; inhibitory; PMID 12775774
- WIF1 (Wnt inhibitory factor 1): listed by CellPhoneDB v5; Signaling by WNT inhibition; ligand-ligand; inhibitory; PMID 12775774